Biogenesis and heterogeneity of tumor-derived extracellular vesicles
Extracellular Vesicles in Non-Small-Cell Lung Cancer: Functional Role and Involvement in Resistance to Targeted Treatment and Immunotherapy. Luigi Pasini, et al. Cancers (Basel). 2020 Jan;12(1):40. PMC7016858, F1

Biogenesis and heterogeneity of tumor-derived extracellular vesicles. A tumor mass is constituted of a heterogeneous population of cancer cells, constantly releasing a variety of extracellular vesicles (EVs), apoptotic bodies (apoEVs), and non-vesicular particles, including exomeres, all involved in the transport of nucleic acids and proteins that can have an active role in promoting tumor survival and aggressiveness. Cargo sorting into EVs involves the endosomal sorting complex required for transport (ESCRT) and partner proteins that include annexins (annexin A1) and tetraspanins (CD9, CD63, CD81, CD82). By reaching their destination exosome cargoes are sorted through the intraluminal vesicles (ILV), which form following the inward of endosomal membrane of the multivesicular bodies (MVBs) and are ultimately secreted upon fusion with the cell surface. Exosomes, similarly to microvesicles, display the same topology of membrane as the cell of origin and can potentially express cancer cell-specific markers. Microvesicles, however, generate from the outward budding of the plasma membrane. Different subsets of exosomes (large and small) with distinct molecular composition have been identified, along with the discovery of a population of abundant non-membranous nanoparticles involved in tumor growth, called exomeres. Exosomes are preferentially enriched with specific populations of miRNA, destined for exportation thanks to the presence of an EXOmotif, recognized by specialized RNA binding proteins (RBPs). During oncogenesis, activation of the mitogen-activated protein kinase (MAPK) pathway suppresses AGO2-mediated sorting of miRNAs to EVs, while favoring AGO2-independent EV loading of miRNAs and non-EV-associated miRNA release. Potentially, microvesicles can accommodate larger RNA species, including transcribing mRNAs. Nucleosomal double strand (dsDNA), although previously reported to be associated with exosomes, might not be directed to the ILVs, and it is instead released through EV-independent mechanisms involving intermediate organelles termed amphisomes. miRNA, microRNA; mRNA, messenger RNA; AGO-2, Argonaute 2; Exo-S, small exosome vesicles; Exo-L, large exosome vesicles.

Automatic matches of the figure's words to Homo sapiens gene names (unchecked): CD63, CD9, CD81, CD82, SAMD9L, AGO2
